Neurog1 (MGI:MGI:107754)
Organism: Mus musculus
Type: Gene Ontology causal activity model

Annotated activities:
- Neurog1 acts causally upstream of or within positive regulation of exit from mitosis [mutant phenotype: PMID 16145671]
- Neurog1 acts causally upstream of or within cell fate commitment (occurs in cerebral cortex) [genetic interaction: PMID 15229646]
- Neurog1 acts causally upstream of or within inner ear morphogenesis [mutant phenotype: PMID 16145671]
- Neurog1 acts causally upstream of or within positive regulation of transcription by RNA polymerase II (input Scrt2) [direct assay: PMID 23434913]
- Neurog1 acts causally upstream of or within neuron differentiation (occurs in inner ear; results in acquisition of features of sensory neuron) [mutant phenotype: PMID 16145671]
- Neurog1 acts causally upstream of or within regulation of neuron differentiation [genetic interaction: PMID 22513373]
- Neurog1 acts causally upstream of or within neuron differentiation [direct assay: PMID 23288605]
- Neurog1 acts causally upstream of or within positive regulation of transcription by RNA polymerase II (input Tubb3) [direct assay: PMID 23434913]
- Neurog1 acts causally upstream of or within positive regulation of transcription by RNA polymerase II (input Scrt1) [direct assay: PMID 23434913]
- Neurog1 acts causally upstream of or within neurogenesis [direct assay: PMID 18184563]
- Neurog1 has protein binding; input Six1 [physical interaction: PMID 22513373]
- Neurog1 has protein binding; input Eya1 [physical interaction: PMID 22513373]
Other statements:
- Neurog1 (located in neuronal cell body) [direct assay: PMID 15065125]
- Neurog1 (located in perikaryon) [direct assay: PMID 15065125]